NUDT8 (Homo sapiens): relations recorded in Comparative Toxicogenomics Database

NUDT8 is affected by 4,4'-sulfonyldiphenol [PMID 27685785]; all-trans-retinoic acid [PMID 33167477]; atrazine [PMID 22378314, 25929836, 31315571]; benzo[a]pyrene [PMID 27901495]; cisplatin [PMID 27392435, 27594783]; copper(II) sulfate [PMID 19549813]; paracetamol [PMID 22230336]; sodium arsenite [PMID 25879800, 34032870]; sunitinib [PMID 31533062]; thapsigargin [PMID 22378314]; tris(2-butoxyethyl) phosphate [PMID 29024780]; tunicamycin [PMID 22378314]; urethane [PMID 28818685].